A pathway in Homo sapiens.

How the pathway is wired (the order is not curated; it follows the arrows of the diagram):
1. (TLR1, TLR3, TLR5, TLR2, TLR4, TLR6, TLR8, TLR7, TLR9, TLR10) stimulates NFKB1
2. NFKB1 stimulates MYC
3. MYC stimulates E2F1
4. MYC stimulates (CCND2, CCND3)
5. E2F1 stimulates EZH2
6. EZH2 stimulates E2F1
7. EZH2 inhibits (CDKN1A, CDKN1B, CDKN2A)
8. BCR stimulates (SYK, LYN)
9. (SYK, LYN) stimulates [PI3K/AKT]
10. (SYK, LYN) stimulates [NF-KB]
11. (SYK, LYN) stimulates [MAPK signaling]
12. [PI3K/AKT] inhibits ID3
13. ID3 inhibits (TCF3, TCF4)
14. (TCF3, TCF4) stimulates (ICOSLG, MEF2B)
15. [NF-KB] stimulates IRF4
16. IRF4 inhibits BCL6
17. IRF4 stimulates BCL6
18. IRF4 stimulates (POU2AF1, POU2F2)
19. BCL6 inhibits IRF4
20. BCL6 stimulates [Germinal center development]
21. (POU2AF1, POU2F2) stimulates (SLAMF1, IL6, SYK, SPIB)
22. [MAPK signaling] stimulates MEF2C
23. MEF2C stimulates (BCL2L1, CCDN2 (CCND2))
24. (CD79A, CD79B) stimulates (SYK, LYN)
25. (IL4R, IL21R) stimulates (STAT6, STAT3)
26. (STAT6, STAT3) stimulates BCL6
27. CD40 stimulates NFKB1
28. (IRF8, SPI1) stimulates BCL6
29. MEF2B stimulates BCL6
30. [PI3K/AKT] stimulates MYC
31. SPIB stimulates (CD40, TNFRSF13C, TLR4, TLR9, [B cell receptor signaling])
32. SPI1 stimulates (CD40, TNFRSF13C, TLR4, TLR9, [B cell receptor signaling])

Members (46): BCR, SYK, LYN, MEF2C, ID3, BCL2L1, CCND2, TCF3, ICOSLG, MEF2B, IRF4, TCF4, POU2AF1, POU2F2, SLAMF1, IL6, SPI1, BCL6, STAT6, STAT3, NFKB1, MYC, E2F1, EZH2, CDKN1A, CDKN1B, SPIB, CD40, TNFRSF13C, TLR4, TLR9, CD79A, CD79B, IL4R, IL21R, IRF8, CCND3, CDKN2A, TLR1, TLR3, TLR5, TLR2, TLR6, TLR8, TLR7, TLR10

This is the pathway: Transcriptional regulation of memory B cell differentiation
Organism: Homo sapiens. WikiPathways WP5491.
Classified as: memory B cell; B cell

"Model for signaling pathways and transcription factors that regulate B cell commitment to the germinal center (GC) fate. Boxes that indicate signaling molecules are colored yellow, transcription regulators red, downstream gene targets turquoise and epigenetic modifiers purple. 

The B cell receptor (BCR), via its signaling subunits Igα and Igβ as well as downstream tyrosine kinases such as SYK and LYN, activates the mitogen-activated protein kinase (MAPK) and phosphoinositide 3-kinase (PI3K)/AKT pathways. MAPK signaling induces the expression of the transcriptional activator myocyte enhancer binding factor 2c (MEF2C), which promotes the transcription of B cell lymphoma-extra large (Bcl2l1) and cyclin D2 (Ccnd2). The expression of the transcriptional repressor inhibitor of DNA binding 3 (ID3) is reduced following B cell activation, allowing for transcription factor 3/4 (TCF3/4)-driven induction of Icosl and Mef2b transcription. 

PI3K/AKT and nuclear factor-κB (NF-κB) signaling also induce the expression of the transcription factor interferon regulatory factor 4 (IRF4). IRF4 and TCF3/4 induce the expression of the co-activator OBF1 (also known as POU class 2 homeobox associating factor 1 (POU2AF1)), which cooperates with OCT2 (also known as POU class 2 homeobox 2 (POU2F2)) to promote transcription of Slamf1, Syk and Il6. OBF1 and OCT2 can also induce the expression of the transcription factor SPI-B, which acts in a redundant fashion with PU.1 to enhance the transcription of genes encoding B cell surface receptors, such as Cd40, B cell activating factor receptor (Baffr), Toll-like receptor 4 (Tlr4) and Tlr9, and many components of the BCR signaling pathway, including Blnk and Btk. 

Although transiently elevated levels of IRF4 can induce the expression of B cell lymphoma 6 (BCL-6), sustained IRF4 levels will repress BCL-6 expression. BCL-6 expression is also induced by the transcription factors MEF2B and IRF8/PU.1 as well as the cytokines IL-4 and IL-21, which bind to their respective receptors (IL-4R and IL-21R) and induce signal transducer and activator of transcription 6 (STAT6)/STAT3 signaling. CD40 and/or TLR-driven NF-κB signaling, alongside PI3K/AKT signaling, will induce the expression of the transcription factor MYC, which promotes cellular proliferation by inducing the transcription of Ccnd2/Ccnd3 and the expression of the transcription factor E2F transcription factor 1 (E2F1). E2F1 induces expression of Ezh2 that encodes a Polycomb repressive complex 2 (PRC2) enzymatic component. Enhancer of zeste homologue 2 (EZH2) promotes cell cycle progression by repressing the expression of Cdkn1a, Cdkn2a and Cdkn1b, which encode cyclin-dependent kinase inhibitors. EZH2 also promotes E2F1 release from the retinoblastoma (Rb) protein via phosphorylation of Rb, thereby enhancing E2F1 activation and further EZH2 expression. BCL-6 can directly repress MYC expression, thereby limiting the number of cell divisions that GC B cells undergo. BCL-6 promotes GC B cell development through regulation of numerous genes controlling cellular processes including the DNA damage response, B cell migration, apoptosis, BCR and CD40 signaling, plasma cell differentiation and T cell:B cell interactions. Together, these transcriptional regulators allow for the precise control of GC initiation that is necessary to balance the competing needs of the immune system to induce a protective response while limiting immunopathology."

Derived from https://pfocr.wikipathways.org/figures/PMC7538181__41577_2020_446_Fig1_HTML.html

Linked pathways: PI3K/AKT; Germinal center development; MAPK signaling; NF-KB; B cell receptor signaling
Diagram labels: Epigenetic modifier
Notes on components:
- POU2AF1: OBF1 in source diagram
- POU2F2: OCT2 in source diagram
- SPI1: PU.1 in source comment
- TNFRSF13C: BAFFR in source diagram
- CD79A: Igα (IGa, IGA) in source diagram
References:
- Laidlaw BJ et al. . PMID 33024284